Relations of Homo sapiens CCT4 in Comparative Toxicogenomics Database, through Pathway Commons
This database curates links between chemicals and genes. Its gene-to-gene pairs are inferred by rule, often only because both genes are linked to the same chemical, so the cited papers may not show a direct effect.

CCT4 has its expression controlled by FGF2 [PMID 37664457]; INS [PMID 28628672].
CCT4 has its state changed by AQP7 [PMID 11972053, 32406909]; AQP9 [PMID 11972053, 19341753, 32406909]; AS3MT [PMID 28537708, 32406909]; CTSL [PMID 23968587, 32406909]; GSTO1 [PMID 16930657, 32406909]; OGA; PNP [PMID 12928150, 19248796, 32406909]; SLCO1B1 [PMID 16479312, 32406909].
CCT4 is affected by 1-chloro-2,4-dinitrobenzene; 2,3,7,8-tetrachlorodibenzodioxine [PMID 15056799]; 3-isobutyl-1-methyl-7H-xanthine [PMID 28628672]; 4,4'-sulfonyldiphenol [PMID 34186270]; Bisphenol B [PMID 34186270]; CGP 52608 [PMID 28238834]; Cuprizon [PMID 34122009]; L-BMAA [PMID 29098664]; L-serine [PMID 29098664]; acrylamide [PMID 32763439]; all-trans-retinoic acid [PMID 33167477]; aminoglutethimide [PMID 26102013]; arsenite(3-) [PMID 32406909]; benzo[a]pyrene [PMID 17879257, 27901495]; benzo[e]pyrene [PMID 30157460]; bisphenol A [PMID 30903817, 31601247, 34186270]; bisphenol F [PMID 28628672, 34186270]; caffeine [PMID 35688186]; cannabidiol [PMID 34122009]; cyclosporin A [PMID 20106945, 25562108]; dexamethasone [PMID 28628672]; dinophysistoxin 1 [PMID 28939011]; doxorubicin [PMID 29803840]; enzyme inhibitor [PMID 23301498]; indirubin [PMID 15056799].
CCT4 is affected by indometacin [PMID 28628672]; ivermectin [PMID 32959892]; methapyrilene [PMID 30157460]; okadaic acid [PMID 28939011]; ribonucleotide; sodium arsenite [PMID 30528433]; titanium dioxide [PMID 30910687]; valproic acid [PMID 23179753, 25979313, 29154799]; zinc sulfate [PMID 25162517].
CCT4 is in a complex with G3BP1; RORA.